Relations of Homo sapiens TRGV5 in Comparative Toxicogenomics Database, through Pathway Commons

TRGV5 is affected by butan-1-ol [PMID 29432896].